A KEGG ortholog group

This ortholog is Alphatetraviridae methyltransferase/helicase/RNA-directed RNA polymerase.
KEGG ortholog K26394
Symbol: RdRp
EC: 2.1.1.-, 2.7.7.48, 5.6.2.5
